Bordbar2011_TissueSpecific-Adipocyte_MetabolicNetwork (BioModels MODEL1111070000): Transport, Mitochondrial
Organism: Homo sapiens
33 reactions and 16 genes.

- Aminoacetone [mitochondrion] => Aminoacetone [cytoplasm]. Aminoacetone transport (mitochondrial), no gene assigned.
- Acetoacetate [cytoplasm] + H+ [cytoplasm] <=> Acetoacetate [mitochondrion] + H+ [mitochondrion]. acetoacetate transport via proton symport, mitochondrial, encoded by NM_003051.3.
- Acetate [cytoplasm] + H+ [cytoplasm] <=> Acetate [mitochondrion] + H+ [mitochondrion]. acetate mitochondrial transport via proton symport, no gene assigned.
- 2-Oxobutanoate [mitochondrion] <=> 2-Oxobutanoate [cytoplasm]. alphaketobutyrate transport (mitochondrial), no gene assigned.
- ADP [cytoplasm] + ATP [mitochondrion] <=> ATP [cytoplasm] + ADP [mitochondrion]. ATP/ADP transport, mitochondrial, encoded by NM_001151.2 or NM_001636.1 or NM_001152.1.
- cardiolipin, adipocyte [mitochondrion] <=> cardiolipin, adipocyte [cytoplasm]. cardiolipin reversible transport, mitochondria, adipocyte, no gene assigned.
- CO2 [cytoplasm] <=> CO2 [mitochondrion]. CO2 transport (diffusion), mitochondrial, no gene assigned.
- Fe2+ [cytoplasm] <=> Fe2+ [mitochondrion]. iron (II) transport, no gene assigned.
- Fumarate [cytoplasm] + Phosphate [mitochondrion] <=> Phosphate [cytoplasm] + Fumarate [mitochondrion]. fumarate transport, mitochondrial, encoded by NM_012140.3.
- L-Glutamate [cytoplasm] + H+ [cytoplasm] + L-Aspartate [mitochondrion] => L-Aspartate [cytoplasm] + L-Glutamate [mitochondrion] + H+ [mitochondrion]. glutamate aspartate carrier, cytosolic/mitochondrial, encoded by NM_014251.2 or NM_003705.2.
- L-Glutamate [cytoplasm] + H+ [cytoplasm] <=> L-Glutamate [mitochondrion] + H+ [mitochondrion]. L-glutamate reversible transport via proton symport, mitochondrial, encoded by NM_031481.1 or NM_024698.4.
- sn-Glycerol 3-phosphate [cytoplasm] <=> sn-Glycerol 3-phosphate [mitochondrion]. glycerol-3-phosphate transport, mitochondrial, no gene assigned.
- L-Glutamine [cytoplasm] + H+ [cytoplasm] <=> L-Glutamine [mitochondrion] + H+ [mitochondrion]. Glutamine transport, proton coupled, mitochondria, no gene assigned.
- Glycine [cytoplasm] <=> Glycine [mitochondrion]. glycine passive transport to mitochondria, no gene assigned.
- Hydrogen peroxide [cytoplasm] <=> Hydrogen peroxide [mitochondrion]. hydrogen peroxide mitochondrial transport, no gene assigned.
- Hydroxymethylglutaryl-CoA [cytoplasm] <=> Hydroxymethylglutaryl-CoA [mitochondrion]. Hydroxymethylglutaryl-CoA reversible mitochondrial transport, no gene assigned.
- L-Isoleucine [cytoplasm] <=> L-Isoleucine [mitochondrion]. Isoleucine mitochondrial transport, no gene assigned.
- L-Leucine [cytoplasm] <=> L-Leucine [mitochondrion]. Leucine transport, Homo Sapiens mitochondria, no gene assigned.
- 5,10-Methylenetetrahydrofolate [cytoplasm] <=> 5,10-Methylenetetrahydrofolate [mitochondrion]. 5,10-Methylenetetrahydrofolate transport, diffusion, mitochondrial, no gene assigned.
- Ammonium [cytoplasm] <=> Ammonium [mitochondrion]. NH3 mitochondrial transport, no gene assigned.
- O2 [cytoplasm] <=> O2 [mitochondrion]. O2 transport (diffusion), no gene assigned.
- L-Ornithine [cytoplasm] + L-Citrulline [mitochondrion] + H+ [mitochondrion] <=> L-Citrulline [cytoplasm] + H+ [cytoplasm] + L-Ornithine [mitochondrion]. Ornithine/citrulline antiport, mitocondiral, encoded by NM_014252.2 or NM_031947.2.
- L-Ornithine [cytoplasm] + H+ [mitochondrion] <=> H+ [cytoplasm] + L-Ornithine [mitochondrion]. ornithine transport, mitochondrial, encoded by NM_031947.2 or NM_014252.2.
- H+ [cytoplasm] + Phosphate [cytoplasm] <=> H+ [mitochondrion] + Phosphate [mitochondrion]. phosphate transporter, mitochondrial, encoded by NM_213611.1 or NM_005888.2 or NM_002635.2.
- 5,6,7,8-Tetrahydrofolate [cytoplasm] <=> 5,6,7,8-Tetrahydrofolate [mitochondrion]. 5,6,7,8-Tetrahydrofolate transport, diffusion, mitochondrial, no gene assigned.
- L-Valine [cytoplasm] <=> L-Valine [mitochondrion]. Valine transport, Homo Sapiens passive diffusion, no gene assigned.
- Citrate [cytoplasm] + H+ [cytoplasm] + L-Malate [mitochondrion] <=> L-Malate [cytoplasm] + Citrate [mitochondrion] + H+ [mitochondrion]. citrate transport, mitochondrial, encoded by NM_005984.1.
- L-Malate [cytoplasm] + 2-Oxoglutarate [mitochondrion] <=> 2-Oxoglutarate [cytoplasm] + L-Malate [mitochondrion]. malate-alphaketoglutarate transporter, encoded by NM_003562.3.
- Oxaloacetate [cytoplasm] + L-Malate [mitochondrion] <=> L-Malate [cytoplasm] + Oxaloacetate [mitochondrion]. malate oxaloacetate shuttle, mitochondrial, no gene assigned.
- L-Malate [cytoplasm] + Phosphate [mitochondrion] <=> Phosphate [cytoplasm] + L-Malate [mitochondrion]. malate transport, mitochondrial, encoded by NM_012140.3.
- L-Carnitine + Propanoyl-CoA (C3:0CoA) <=> Coenzyme A + propionyl-carnitine in the cytoplasm. carnitine propionyltransferase, no gene assigned.
- propionyl-carnitine [cytoplasm] + L-Carnitine [mitochondrion] <=> L-Carnitine [cytoplasm] + propionyl-carnitine [mitochondrion]. carnitine propionyltransferase, no gene assigned.
- O-Acetylcarnitine [cytoplasm] + L-Carnitine [cytoplasm] <=> O-Acetylcarnitine [mitochondrion] + L-Carnitine [mitochondrion]. carnitine O-acetyltransferase, no gene assigned.